# Brachycephaly, trichomegaly, and developmental delay
KEGG disease H02637
Category: Ribosomopathy

Brachycephaly, trichomegaly, and developmental delay (BTDD), also known as MacInnes syndrome, is a novel ribosomopathy. Mutations in RPS23 gene, which encodes a small ribosomal subunit, have been reported in patients with microcephaly, hearing loss, and overlapping dysmorphic features.

## Genes
  RPS23 (ribosomal protein S23)

## Pathways
  Ribosome (hsa03010)

## Classification
  Human diseases in ICD-11 classification > 20 Developmental anomalies > Multiple developmental anomalies or syndromes > LD24  Syndromes with skeletal anomalies as a major feature

## Cross-references
  ICD-11: LD24.GY
  OMIM: 617412

## References
  Alsop RJ et al. Structural Abnormalities in the Hair of a Patient with a Novel Ribosomopathy. PLoS One 11:e0149619 (2016) doi:10.1371/journal.pone.0149619
  Paolini NA et al. A Ribosomopathy Reveals Decoding Defective Ribosomes Driving Human Dysmorphism. Am J Hum Genet 100:506-522 (2017) doi:10.1016/j.ajhg.2017.01.034
